MNXR168396: reaction in the MetaNetX namespace

Reaction: N-terminal L-seryl-[ribosomal protein bL12] + acetyl-CoA = N-terminal N(alpha)-acetyl-L-seryl-[ribosomal protein bL12] + CoA
Not balanced or not checked.
Compounds:
- N-terminal L-seryl-[ribosomal protein bL12] (MNXM1090200; rheaG:10681)
- acetyl-CoA (MNXM1104266; chebi:57288), C23H34N7O17P3S, charge -4, SMILES CC(=O)SCCNC(=O)CCNC(=O)[C@H](O)C(C)(C)COP(=O)([O-])OP(=O)([O-])OC[C@H]1O[C@@H](N2C=NC3=C2N=CN=C3N)[C@H](O)[C@@H]1OP(=O)([O-])[O-]
- N-terminal N(alpha)-acetyl-L-seryl-[ribosomal protein bL12] (MNXM1090201; rheaG:10682)
- CoA (MNXM727276; chebi:57287), C21H32N7O16P3S, charge -4, SMILES CC(C)(COP(=O)([O-])OP(=O)([O-])OC[C@H]1O[C@@H](N2C=NC3=C2N=CN=C3N)[C@H](O)[C@@H]1OP(=O)([O-])[O-])[C@@H](O)C(=O)NCCC(=O)NCCS

The same reaction in each source database:
- Rhea 43760: N-terminal L-seryl-[ribosomal protein bL12] + acetyl-CoA = N-terminal N(alpha)-acetyl-L-seryl-[ribosomal protein bL12] + CoA + H(+)
